ARID1A: innate immunity interactions
Curated in InnateDB. Organism: Homo sapiens.

- ARID1A physically associates with CDH1 promoter (physical association; CDH1 DNA). chromatin immunoprecipitation assay, epithelial cell, lymph node, PMID 24293408